Interaction of Neuromelanin with Xenobiotics and Consequences for Neurodegeneration; Promising Experimental Models
PMC8224073
